MTHFD1L (Homo sapiens): relations recorded in Comparative Toxicogenomics Database
Pathway Commons computed the links between genes from records about chemicals. Many just mean that two genes share a chemical or a treatment in the cited papers.

MTHFD1L has its expression controlled by EGF [PMID 24758408]; FGF2 [PMID 37664457]; INS [PMID 28628672]; NOG [PMID 27188386]; PIK3CA [PMID 20453058].
MTHFD1L has its state changed by OGA.
MTHFD1L is affected by 1-nitropyrene [PMID 19041380]; 17beta-estradiol [PMID 20106945, 22574217, 23557687, 24758408, 31614463]; 2,2',4,4'-Tetrabromodiphenyl ether [PMID 19095052]; 2,3,7,8-tetrachlorodibenzodioxine [PMID 20106945, 21632981, 32109520]; 3-isobutyl-1-methyl-7H-xanthine [PMID 28628672]; 5-aza-2'-deoxycytidine [PMID 23300844]; Aflatoxin B2 alpha [PMID 30157460]; Arsenic [PMID 25304211]; Arsenic Trioxide [PMID 22521957]; Bisphenol B [PMID 34186270]; Cuprizon [PMID 34122009]; N-methyl-4-phenylpyridinium [PMID 24810058]; aflatoxin B1 [PMID 30157460]; all-trans-retinoic acid [PMID 23724009, 33167477]; aristolochic acid A [PMID 33212167]; benzatropine [PMID 34122009]; benzo[a]pyrene [PMID 19770486, 20064835, 21715664, 27901495, 30157460, 32234424 and 2 more]; benzo[a]pyrene diol epoxide I [PMID 19150397, 26238291]; benzo[e]pyrene [PMID 30157460]; birabresib [PMID 27388964]; bisphenol A [PMID 28628672, 30903817, 31601247, 37567409]; bisphenol F [PMID 34186270]; butan-1-ol [PMID 29432896]; butanal [PMID 26079696]; caffeine [PMID 35688186].
MTHFD1L is affected by carbamazepine [PMID 25979313]; cisplatin [PMID 19561079, 22023808, 23300844, 27594783]; cobalt dichloride [PMID 19320972]; copper(II) sulfate [PMID 19549813]; cyclosporin A [PMID 20106945, 25562108, 27989131]; dexamethasone [PMID 28628672]; dorsomorphin [PMID 27188386]; doxorubicin [PMID 29803840]; entinostat [PMID 27188386]; enzyme inhibitor [PMID 23301498]; ethyl methanesulfonate [PMID 23649840]; formaldehyde [PMID 23649840]; fulvestrant [PMID 31601247]; hydroquinone O-beta-D-glucopyranoside [PMID 17103032]; indometacin [PMID 28628672]; irinotecan [PMID 18927307]; ivermectin [PMID 32959892]; ketoconazole [PMID 36621641]; methapyrilene [PMID 30157460]; methotrexate [PMID 24449571]; methyl methanesulfonate [PMID 23649840]; methylmercury chloride [PMID 23103053, 23179753, 26272509, 27188386, 28001369]; nickel atom [PMID 24768652, 25583101]; paracetamol [PMID 21420995, 25704631, 29067470]; perfluorononanoic acid [PMID 32588087].
MTHFD1L is affected by perfluorooctanoic acid [PMID 26879310]; potassium dichromate [PMID 23718831]; ribonucleotide; sodium arsenite [PMID 29301061]; thapsigargin [PMID 22378314]; trichostatin A [PMID 24935251, 26272509, 27188386]; tunicamycin [PMID 22378314, 29453283]; urethane [PMID 28818685]; valproic acid [PMID 17292431, 23179753, 25979313, 27188386, 29154799]; vorinostat [PMID 27188386].